MNXR197071: reaction in the MetaNetX namespace

Reaction: 7 malonyl-CoA (MNXM1106093) + 7 H(+) (MNXM1) = 8 CO2 (MNXM13) + 7 CoA (MNXM727276) + aloesone (MNXM8280) + H2O (WATER)
Mass and charge balanced.
EC numbers: 2.3.1

The same reaction in each source database:
- MetaCyc RXN-7342: 7 malonyl-CoA + 7 H+ => aloesone + 7 coenzyme A + 8 CO2 + H2O
